SynGO synapse annotation of Ap3m1
GO-CAM causal activity model. Organism: Mus musculus.
Rationale: Figure 3: immunohistochemistry localized AP3M1/2 (antibody is aspecific) to recycling endosomes (RE), early endosomes (EE) and lysosomes in both cell body and dendrites. Highest co-localization is with RE. Figure 4: shRNA knockdown of of AP3M1 (μ3A) specifically strongly reduced dendritic AP3M1/2 puncta (since the antibody is aspecific, remaining staining is probably AP3M2/μ3B). This knockdown also affected surface-expressed GluA2. Figure 6: AP3M1 (μ3A-FLAG) is necessary and sufficient to recruit GluA2 to recycling endosomes and enhances the ability of GRIP1 to recruit GluA2 to the dendritic surface. Experimental description: "The HsCt5 mouse was generated as part of a lentiviral enhancer trap screen" antibody: "A rabbit anti-μ3 polyclonal antibody was raised against the peptide DMYGEKYKPFKGVKY (LifeTein, residues 393-407) by Cocalico Biologicals. Immunohistochemical staining was abolished by preabsorption with the peptide used to generate the antibody (Figure S3C) and was decreased when mu3A was knocked down by RNAi (Figures 4A-4C)." protein blast of this peptide is 100% match with mouse Ap3m1, 93% match with mouse Ap3m2. "Both shRNAs reduced the intensity of μ3 staining in the somatic and dendritic compartments to ~60% and ~40% of control, respectively (Figures 4A and 4B, n = 9-13 neurons/condition, p < 0.05 for soma, p < 0.01 for dendrite). This likely represents an underestimate of the degree of μ3A KD, because the shRNAs are specific for μ3A but the antibody recognizes both μ3A and μ3B (Figure S3B)."

Annotated activities:
1. activity of Ap3m1 [cell-based assay, confocal microscopy, immunodetection assay: PMID 27568566]
   occurs in: postsynaptic recycling endosome [PMID 27568566]

Gene products: Ap3m1